Relations of Homo sapiens DNAJC18 in Comparative Toxicogenomics Database, through Pathway Commons
This database curates links between chemicals and genes. Its gene-to-gene pairs are inferred by rule, often only because both genes are linked to the same chemical, so the cited papers may not show a direct effect.

DNAJC18 has its expression controlled by NOG [PMID 27188386].
DNAJC18 is affected by 4,4'-sulfonyldiphenol [PMID 31601247]; CGP 52608 [PMID 28238834]; Resveratrol [PMID 23557933]; aflatoxin B1 [PMID 27153756]; benzo[a]pyrene [PMID 27901495]; bisphenol A [PMID 29097150, 29275510, 30816183]; carbamazepine [PMID 24752500]; chenodeoxycholic acid [PMID 32152650, 33819548]; cisplatin [PMID 27392435]; cyclosporin A [PMID 32152650]; deoxycholic acid [PMID 32152650, 33819548]; diclofenac [PMID 24752500]; dorsomorphin [PMID 27188386]; entinostat [PMID 26272509, 27188386]; glycochenodeoxycholic acid [PMID 32152650, 33819548]; glycocholic acid [PMID 32152650, 33819548]; glycodeoxycholic acid [PMID 32152650, 33819548]; methylmercury chloride [PMID 28001369]; nefazodone [PMID 32152650]; nickel atom [PMID 24768652, 25583101]; sodium arsenite [PMID 28595984, 34032870]; tartrazine [PMID 33819548]; trichostatin A [PMID 24935251]; valproic acid [PMID 23179753, 24383497, 26272509, 27188386, 28001369]; vorinostat [PMID 27188386].
DNAJC18 is in a complex with RORA.